One subsystem of Islam2010_Dehalococcoides_Metabolism (BioModels MODEL1011080003), a genome-scale metabolic model of Dehalococcoides: 5 reactions and 4 genes.

1. Adenosylcobinamide hydrolase
   1 Aminopropan 2 ol + adenosyl cobyric acid <=> Adenosyl cobinamide + H2O  (cytosol)
   Genes: 413

2. mannose 1 phosphate guanylyltransferase GDP, EC 2.7.7.22
   GDP + H + D Mannose 1 phosphate => GDP D mannose + Phosphate  (cytosol)
   Genes: 75

3. alpha ribazole 5 phosphatase
   N1 5 Phospho alpha D ribosyl 5 6 dimethylbenzimidazole + H2O => Phosphate + N1 alpha D ribosyl 5 6 dimethylbenzimidazole  (cytosol)
   Genes: 168

4. uroporphyrinogen III synthase, EC 4.2.1.75
   Hydroxymethylbilane => H2O + Uroporphyrinogen III  (cytosol)
   Genes: 412

5. uroporphyrinogen methyltransferase, EC 2.1.1.107
   2 S Adenosyl L methionine + Uroporphyrinogen III => 2 S Adenosyl L homocysteine + 2 H + dihydrosirohydrochlorin  (cytosol)
   Genes: 412

Genes: 413, 75, 168, 412

Subsystem: Cofactor and Prosthetic Group Biosynthesis